MSH3 mutation
KEGG variant 4437v1, Homo sapiens
Type: Loss of function
Gene: MSH3  mutS homolog 3

[Variations]
mutations; OmimVar: 600887

[Networks]
Mismatch repair (nt06503)

[Diseases]
Familial adenomatous polyposis (H01025)

[References]
Adam R et al. Exome Sequencing Identifies Biallelic MSH3 Germline Mutations as a Recessive Subtype of Colorectal Adenomatous Polyposis. Am J Hum Genet 99:337-51 (2016) doi:10.1016/j.ajhg.2016.06.015
